Curated chemical-gene interactions, Comparative Toxicogenomics Database
Organism: Bos taurus

The compound results in decreased activity of protein:
- GSR (PMID 9175718)

The compound results in increased expression of protein:
- HMOX1 (PMID 16480751)

Compound: cinnamaldehyde (MeSH C012843)
